ADE3 (SGD:S000003436)
GO-CAM causal activity model. Organism: Saccharomyces cerevisiae S288C.

Annotated activities:
- ADE3 has formate-tetrahydrofolate ligase activity [PMID 8464869]
- ADE3 has methenyltetrahydrofolate cyclohydrolase activity [PMID 8464869]
- ADE3 has methylenetetrahydrofolate dehydrogenase (NADP+) activity [PMID 8464869]
- ADE3 acts in purine nucleobase biosynthetic process [PMID 8464869]
- ADE3 acts in folic acid-containing compound metabolic process [PMID 5563870]
Other statements:
- ADE3 (located in cytoplasm) [PMID 11914276]
- ADE3 (located in nucleus) [PMID 14562095]